Mechanism of XWL-1-48 inhibits growth of breast cancer cells
DNA damage and apoptosis induced by a potent orally podophyllotoxin derivative in breast cancer. Yajie Wang, et al. Cell Commun Signal. 2018;16:52. PMC6122736, F7

Mechanism of XWL-1-48 inhibits growth of breast cancer cells. XWL-1-48, a novel orally topoisomeraseII inhibitor, exerts potent in vitro and in vivo anti-tumor activity against breast cancer. Treatment with XWL-1-48 significantly inhibited TopoII activity, triggered DNA damage response, activated ATM/p53/p21 pathways, arrested cell cycle at S phase, and induced mitochondria-mediated apoptosis. Meanwhile, XWL-1-48 strongly blocked PI3K/Akt/Mdm2 pathway, prompted degradation of Mdm2, and suppressed breast cancer cell survival

Possible Homo sapiens genes, matched automatically to the figure's text: MDM2, BAX, ATM, H2AX
